The adaptive and maladaptive PERK pathway in neurodegenerative disease
The unfolded protein response in neurodegenerative diseases: a neuropathological perspective. Wiep Scheper, et al. Acta Neuropathol. 2015;130(3):315-331. PMC4541706, F3

The adaptive and maladaptive PERK pathway in neurodegenerative disease. In several neurodegenerative diseases, the PERK pathway is activated. The adaptive PERK pathway (left) functions to restore ER proteostasis. In contrast, in pathology (right) prolonged activation in neurodegenerative disease leads to loss of regulatory feedback and turns the adaptive UPR maladaptive, leading to accumulation of aberrant Aβ en tau proteins and loss of synaptic proteins. It may be beneficial to stimulate the PERK pathway (e.g., by Sephin1) in the adaptive state, however, this may worsen the situation in the pathological state. Inhibition (e.g., by GSK2606414 or ISRIB) rather than stimulation of the pathway may therefore be beneficial for neurodegenerative diseases associated with persistent UPR activation. See text for further details
